Organism: Homo sapiens
Source: HGNC, mainclass

Members (19):
- CCAR1, CHERP, DDX46, DHX15, HNRNPA1, HNRNPAB, PRPF40A, PUF60, RBM10, RBM17, RBM25, RBM5, SF1, SMNDC1, SUGP1, THRAP3, U2AF1, U2AF2, U2SURP

Category: Spliceosomal A complex